Relations of Homo sapiens SUPT5H in Comparative Toxicogenomics Database, through Pathway Commons

SUPT5H is affected by 2,2',4,4'-Tetrabromodiphenyl ether [PMID 31675489]; 2,4,6-tribromophenol [PMID 31675489]; 2,4-dibromophenyl 2,4,6-tribromophenyl ether [PMID 31675489]; 2-methylcholine [PMID 21179406]; 3,3',5,5'-tetrabromobisphenol A [PMID 31675489]; FR900359 [PMID 37730182]; N(alpha)-methyl-L-tryptophan [PMID 31054353]; Selenium [PMID 19244175]; Vitamin E [PMID 19244175]; aristolochic acid A [PMID 33212167]; atrazine [PMID 22378314]; bisphenol A [PMID 31601247]; caffeine [PMID 35688186]; coumarin [PMID 35688186]; cyclosporin A [PMID 19770486, 25562108]; dicrotophos [PMID 28302478]; gallic acid [PMID 34408198]; geraniol [PMID 27683099]; ivermectin [PMID 32959892]; ribonucleotide; urethane [PMID 28818685]; valproic acid [PMID 29154799].